CSF1: pathway-derived functional interactions
Reactome functional interaction network. Organism: Homo sapiens.

CSF1 acts on [activation, same complex, shared input] CBL, CSF1R.
CSF1 acts on [activation] BCAR1, ITGAV, ITGB3.
CSF1 acts on [catalysis, shared input] RPS27A, UBA52, UBB, UBC.
CSF1 acts on [catalysis] KRAS.
CSF1 acts on and is acted on by [activation, catalysis, same complex, shared input] FAM20C.
CSF1 inhibits (-) [inhibition] MARK3, MITF.
CSF1 is acted on by [activation] FAM20A, PTPN1, PTPN2.
CSF1 is acted on by [expression control, same complex, shared input] STAT1.
CSF1 is acted on by [expression control] CTCF, EP300, MYC, NFKB1, RAD21.
CSF1 is functionally linked, without direction, to [same complex, shared input] FYN, GAB2, GAB3, GRAP2, GRB2, HCK, IL34, INPP5D, INPPL1, LYN, PIK3CA, PIK3CB, PIK3CD, PIK3R1, PLCG2, PTPN11, SHC1, SOS1, SRC, STAT3, THOC5, YES1.
CSF1 is functionally linked, without direction, to [same reaction] TNFSF11.